Organism: Homo sapiens

Regulation collected from pathway and interaction resources:
1. AR (Androgen receptor) regulates transcription of [this gene product] [HTRIdb; PMID 20610535]
2. E2F4 (Transcription factor E2F4) regulates transcription of [this gene product] [HTRIdb; PMID 17531812]
3. FOXP3 (Forkhead box protein P3) regulates transcription of [this gene product] [HTRIdb; PMID 20554955]
4. Binding partners, no direction known: ARHGEF5 [HuRI, IntAct; PMID 25416956, 32296183]; PTN [HPRD, SPIKE; PMID 16169070, 16713569]

Intercellular roles and location: intracellular

Target: HSPBAP1
Identifier: Q96EW2
Protein name: HSPB1-associated protein 1